DNA ligase 1
KEGG ortholog K10747
Symbol: LIG1
EC: 6.5.1.1, 6.5.1.6, 6.5.1.7

Reactions catalysed
- ATP + DNA(n) + 5'-Phospho-DNA(m) <=> AMP + Diphosphate + DNA(n+m) (R00381)
- NAD+ + DNA(n) + 5'-Phospho-DNA(m) <=> AMP + Nicotinamide D-ribonucleotide + DNA(n+m) (R00382)
- ADP + DNA(n) + 5'-Phospho-DNA(m) <=> AMP + Orthophosphate + DNA(n+m) (R10822)
- GTP + DNA(n) + 5'-Phospho-DNA(m) <=> GMP + Diphosphate + DNA(n+m) (R10823)

Pathways
- DNA replication (map03030)
- Base excision repair (map03410)
- Nucleotide excision repair (map03420)
- Mismatch repair (map03430)
- Homologous recombination (map03440)

Diseases
- Immunodeficiency associated with DNA repair defects (H00094)

Functional classification
- KEGG Orthology (KO) > Brite Hierarchies > Protein families: genetic information processing > DNA replication proteins
- KEGG Orthology (KO) > Brite Hierarchies > Protein families: genetic information processing > DNA repair and recombination proteins
- Enzymes > 6. Ligases > 6.5  Forming phosphoric-ester bonds > 6.5.1  Ligases that form phosphoric-ester bonds (only sub-subclass identified to date) > 6.5.1.1  DNA ligase (ATP)
- Enzymes > 6. Ligases > 6.5  Forming phosphoric-ester bonds > 6.5.1  Ligases that form phosphoric-ester bonds (only sub-subclass identified to date) > 6.5.1.6  DNA ligase (ATP or NAD+)
- Enzymes > 6. Ligases > 6.5  Forming phosphoric-ester bonds > 6.5.1  Ligases that form phosphoric-ester bonds (only sub-subclass identified to date) > 6.5.1.7  DNA ligase (ATP, ADP or GTP)
- DNA replication proteins > Eukaryotic type > DNA Replication Elongation Factors > Other elongation factors
- DNA replication proteins > Prokaryotic type > DNA Replication Elongation Factors > Elongation factors (archaeal) > Other elongation factors
- DNA repair and recombination proteins > Eukaryotic type > SSBR (single strand breaks repair) > BER (base exicision repair) > Long Patch-BER factors
- DNA repair and recombination proteins > Eukaryotic type > SSBR (single strand breaks repair) > NER (nucleotide excision repair) > Other NER factors
- DNA repair and recombination proteins > Eukaryotic type > SSBR (single strand breaks repair) > MMR (mismatch excision repair) > Other MMR factors

Genes in model organisms
- Homo sapiens (human): LIG1
- Mus musculus (house mouse): Lig1
- Drosophila melanogaster (fruit fly): DNAlig1
- Caenorhabditis elegans (nematode): lig-1
- Saccharomyces cerevisiae (budding yeast): CDC9
- Arabidopsis thaliana (thale cress): LIG1, AT1G49250
- Rattus norvegicus (rat): Lig1
- Danio rerio (zebrafish): lig1
- Schizosaccharomyces pombe (fission yeast): adl1, cdc17
- Oryza sativa japonica (Japanese rice): 4348965

Cross-references
- COG: COG1793
- GO: 0003910

References
- Howes TR and Tomkinson AE. DNA ligase I, the replicative DNA ligase. Subcell Biochem 62:327-41 (2012) doi:10.1007/978-94-007-4572-8_17
- Levin DS et al. Interaction between PCNA and DNA ligase I is critical for joining of Okazaki fragments and long-patch base-excision repair. Curr Biol 10:919-22 (2000) doi:10.1016/S0960-9822(00)00619-9
- Dionne I et al. A heterotrimeric PCNA in the hyperthermophilic archaeon Sulfolobus solfataricus. Mol Cell 11:275-82 (2003) doi:10.1016/S1097-2765(02)00824-9
- Kim YJ et al. Cloning, expression, and characterization of a DNA ligase from a hyperthermophilic archaeon Thermococcus sp. Biotechnol Lett 28:401-7 (2006) doi:10.1007/s10529-005-6070-6
- Kim JH et al. Broad nucleotide cofactor specificity of DNA ligase from the hyperthermophilic crenarchaeon Hyperthermus butylicus and its evolutionary significance. Extremophiles 17:515-22 (2013) doi:10.1007/s00792-013-0536-6
